ModelSEED model template for mycobacteria. Each reaction is followed by the functional roles that bring it into a model.

L-Aspartate + H+ => CO2 + beta-Alanine (rxn00346; conditional)
  requires: Aspartate 1-decarboxylase (EC 4.1.1.11) OR glutamate decarboxylase (EC 4.1.1.15)
ATP + L-Lysine + beta-Alanine <=> PPi + AMP + H+ + beta-Alanyl-L-lysine (rxn00659; conditional)
  requires: carnosine synthase (EC 6.3.2.11)
H2O + beta-Alanyl-L-lysine <=> L-Lysine + beta-Alanine (rxn00660; conditional)
  requires: Xaa-Arg dipeptidase (EC 3.4.13.4)
ATP + L-Arginine + beta-Alanine <=> PPi + AMP + H+ + beta-Alanyl-L-arginine (rxn00661; conditional)
  requires: carnosine synthase (EC 6.3.2.11)
H2O + beta-Alanyl-L-arginine <=> L-Arginine + beta-Alanine (rxn02766; conditional)
  requires: Xaa-Arg dipeptidase (EC 3.4.13.4)
ATP + beta-Alanine + Pantoate => PPi + AMP + H+ + PAN (rxn01791; conditional)
  requires: Pantoate--beta-alanine ligase (EC 6.3.2.1)
H2O + N-Acetyl-beta-alanine <=> Acetate + beta-Alanine (rxn00658; conditional)
ATP + beta-Alanine + 1-Methylhistidine <=> PPi + AMP + H+ + Anserine (rxn02352; conditional)
  requires: carnosine synthase (EC 6.3.2.11)
H2O + Anserine <=> beta-Alanine + 1-Methylhistidine (rxn02353; conditional)
FAD + Propionyl-CoA <=> Acrylyl-CoA + FADH2 (rxn00673; conditional)
H2O + NAD + 3-Oxopropanoate <=> NADH + 2 H+ + Malonate (rxn01172; conditional)
H2O + NADP + 3-Oxopropanoate <=> NADPH + 2 H+ + Malonate (rxn01173; conditional)
H2O + O2 + 1,3-Propanediamine <=> NH3 + H2O2 + 3-Aminopropanal (rxn02250; conditional)
NADH + 2 H+ + beta-Alanine <=> H2O + NAD + 3-Aminopropanal (rxn00653; conditional)
  requires: Aldehyde dehydrogenase (EC 1.2.1.3)
H2O + beta-Alanyl-L-arginine <=> beta-Alanine + D-Arginine (rxn15437; gapfilling)

The pathway above is beta-Alanine metabolism.